Integrated schematic of the p53 and NFKB signaling pathways and their regulation by microRNAs in apoptosis, stress response, and differentiation
MicroRNA-regulated signaling and tumor microenvironment modulation in lung cancer: mechanistic insights and translational opportunities. Chandani Shrestha, et al. Cancer Cell Int. 2026;26(NA). PMC13141428, F4

Integrated schematic of the p53 and NF-κB signaling pathways and their regulation by microRNAs in apoptosis, stress response, and differentiation. The figure illustrates two major stress-responsive pathways that determine cell-fate outcomes in NSCLC: p53 signaling and NF-κB signaling. Although shown as distinct modules for clarity, both pathways integrate upstream stress cues and converge on transcriptional programs that regulate apoptosis, DNA repair, inflammation, and cell differentiation. Arrowheads indicate activation; blunt ends indicate inhibition. ATM/ATR, Ataxia-telangiectasia mutated/ATM- and Rad3-related; p53, Tumor protein p53; p21, Cyclin-dependent kinase inhibitor 1 A; BAX, Bcl-2–associated X protein; PUMA, p53-upregulated modulator of apoptosis; GADD45A, Growth arrest and DNA damage–inducible protein 45 alpha; TAK1, Transforming growth factor-β–activated kinase 1; IKKα, IκB kinase alpha; IKKβ, IκB kinase beta; IKKγ, IκB kinase gamma (NEMO); IκBα, Inhibitor of κB alpha; RELA, v-rel avian reticuloendotheliosis viral oncogene homolog A (p65); p50, NF-κB subunit p50 (processed from NFKB1)

Candidate Homo sapiens genes, from OCR of the figure and alias matching: ATR, ATM, BAX, GADD45A, TRAF6, IRAK1, CYLD, TRAF3, RELA, ALCAM
